Kyn pathway of Trp decomposition
Indoleamine 2,3-dioxygenase 1 (IDO1) inhibitors in clinical trials for cancer immunotherapy. Kai Tang, et al. J Hematol Oncol. 2021;14:68. PMC8061021, Fig. 2

The Kyn pathway of Trp decomposition
